Dapagliflozin, metformin and saxagliptin
KEGG drug D11711
Also called: Qternmet xr (TN)

Properties:
- Component: Dapagliflozin propanediol, Metformin hydrochloride, Saxagliptin hydrate

Efficacy:
- Antidiabetic

Diseases:
- Type 2 diabetes mellitus

Class:
- Antidiabetic agent
- DG02044  Hypoglycemic agent
- DG03228  Combination of metformin, DPP-4 inhibitor and SGLT2 inhibitor

Classification:
- Anatomical Therapeutic Chemical (ATC) classification > A ALIMENTARY TRACT AND METABOLISM > A10 DRUGS USED IN DIABETES > A10B BLOOD GLUCOSE LOWERING DRUGS, EXCL. INSULINS > A10BD Combinations of oral blood glucose lowering drugs > A10BD25 Metformin, saxagliptin and dapagliflozin
- USP drug classification > Blood Glucose Regulators > Antidiabetic Combinations > Dapagliflozin Propanediol/ Metformin Hydrochloride / Saxagliptin
- Drug groups > Antidiabetic agent > DG02044  Hypoglycemic agent > DG03228  Combination of metformin, DPP-4 inhibitor and SGLT2 inhibitor
- New drug approvals in Europe [br08329.html] > European public assessment reports (EPAR) authorised medicine

Comment:
- ATC code: A10BD25

Cross-references:
- PubChem: 405226577
